MNXR161786: Phospholipid: diacylglycerol acyltransferase (18:1(9Z)/20:5(5Z,8Z,11Z,14Z,17Z)/22:6(4Z,7Z,10Z,13Z,16Z,19Z))

Reaction: 1,2-Diacyl-sn-glycerol(18:1(9Z)/20:5(5Z,8Z,11Z,14Z,17Z)) (MNXM1091549) + Phosphatidylethanolamine(18:2(9Z,12Z)/22:6(4Z,7Z,10Z,13Z,16Z,19Z)) (MNXM1093897) = 1-18:2(9Z,12Z)-2-lysophosphatidylethanolamine (MNXM1091656) + Triacylglycerol (18:1(9Z)/20:5(5Z,8Z,11Z,14Z,17Z)/22:6(4Z,7Z,10Z,13Z,16Z,19Z)) (MNXM1094219)
Not balanced or not checked.
Compounds:
- 1,2-Diacyl-sn-glycerol(18:1(9Z)/20:5(5Z,8Z,11Z,14Z,17Z)) (MNXM1091549; biggM:12dgr1819Z205n3)
- Phosphatidylethanolamine(18:2(9Z,12Z)/22:6(4Z,7Z,10Z,13Z,16Z,19Z)) (MNXM1093897; biggM:pe182n6226n3)
- 1-18:2(9Z,12Z)-2-lysophosphatidylethanolamine (MNXM1091656; biggM:1agpe182)
- Triacylglycerol (18:1(9Z)/20:5(5Z,8Z,11Z,14Z,17Z)/22:6(4Z,7Z,10Z,13Z,16Z,19Z)) (MNXM1094219; biggM:tag1819Z205n3226n3)

The same reaction in each source database:
- BiGG PLDAGAT_OLE_EPA_DHA_PE_16_c (Phospholipid: diacylglycerol acyltransferase (18:1(9Z)/20:5(5Z,8Z,11Z,14Z,17Z)/22:6(4Z,7Z,10Z,13Z,16Z,19Z))): 1-18:2(9Z,12Z)-2-lysophosphatidylethanolamine + Triacylglycerol (18:1(9Z)/20:5(5Z,8Z,11Z,14Z,17Z)/22:6(4Z,7Z,10Z,13Z,16Z,19Z)) = 1,2-Diacyl-sn-glycerol(18:1(9Z)/20:5(5Z,8Z,11Z,14Z,17Z)) + Phosphatidylethanolamine(18:2(9Z,12Z)/22:6(4Z,7Z,10Z,13Z,16Z,19Z))
